Reaction: Cholest-5-ene-3beta,26-diol + 2 Oxygen + 2 NADPH + 2 H+ <=> 3beta-Hydroxy-5-cholestenoate + 2 NADP+ + 3 H2O
KEGG reaction R08726

Equation
Cholest-5-ene-3beta,26-diol + 2 Oxygen + 2 NADPH + 2 H+ <=> 3beta-Hydroxy-5-cholestenoate + 2 NADP+ + 3 H2O

Compounds
H2O (C00001, H2O)
NADPH (C00005, C21H30N7O17P3)
NADP+ (C00006, C21H29N7O17P3)
Oxygen (C00007, O2)
H+ (C00080, H)
Cholest-5-ene-3beta,26-diol (C15610, C27H46O2)
3beta-Hydroxy-5-cholestenoate (C17333, C27H44O3)

Substrate-product pairs
NADPH / NADP+ (RC00001)
Cholest-5-ene-3beta,26-diol / 3beta-Hydroxy-5-cholestenoate (RC00463)

Pathways
Primary bile acid biosynthesis (map00120)

Comment
intermediate (26-aldehyde)
